Ortholog: small nucleolar RNA SNOR114
KEGG ortholog K27175
Symbol: SNOR114, SNOR121

Genes in model organisms:
* Arabidopsis thaliana (thale cress): AT1G04517, AT1G04527, AT1G04547, AT1G06667, AT1G06673, AT1G07593, AT1G08327, AT1G08347, AT1G08353, AT2G08370, AT2G08390, AT3G03175
